EC 1.1.1.1: alcohol dehydrogenase (BRENDA) (part 35 of 39)

Thermal stability (continued):
- 85-90 °C (half-life of 3 h at 85°C and 1 h at 90°C); Sulfolobus sp. [Cannio 1996]
- 85-90 °C (half-life of 3 h at 85°C and 1 h at 90°C, the catalytic efficiency is considerably higher at temperatures below 90°C); Saccharolobus solfataricus [Cannio 1996]
- 88 °C (30-min half-inactivation temperature); Sulfolobus acidocaldarius [Pennacchio 2013a]
- 90 °C (1 h, 95% loss of activity); Natronomonas pharaonis [Cao 2008]
- 90 °C (3 h, 90% residual activity. No significant change in the CD spectra up to 90 °C); Pyrobaculum calidifontis [Ashraf 2017a]
- 90 °C (at 90°C the specific activity is about three times as high as that measured at 65°C); Saccharolobus solfataricus [Raia 2001]
- 90 °C (half-inactivation temperature is 30 min); Sulfolobus acidocaldarius [Pennacchio 2010a]
- 90 °C (half-life 30 min); Thermus thermophilus, Sulfolobus acidocaldarius [Pennacchio 2008, Pennacchio 2010a]
- 90 °C (half-life: 4 min); Picrophilus torridus [Hess 2008]
- 90 °C (stable up to); Thermoanaerobacter brockii [Miroliaei 2002]
- 95 °C (activity increases with temperature up to 95°C); Saccharolobus solfataricus [Chong 2007]
- 95 °C (half-life 4.5 h); Thermococcus kodakarensis [Wu 2013]
- 95 °C (stable and active up to 95°C); Saccharolobus solfataricus [Sica 1994]
- 98 °C (the enzyme maintains 24% of the original catalytic activity after incubation for 30 min); Aeropyrum pernix [Hirakawa 2004]

Stability:
- 100fold purified enzyme is destroyed by freezing; Homo sapiens [Woronick 1975]
- ADH immobilized on derived attapulgite nanofibers via glutaraldehyde covalent binding retains higher activity over wider ranges of pH and temperature than those of the free enzyme. After shaking at 125 rpm at 35°C for 32 h, a rapid loss in activity is observed, and almost complete activity of immobilized enzyme is lost in 52 h. The activity of immobilized ADH decreases to 80% of its initial value after four cycles of operation and afterwards gradually decreases with every reuse, but it retains 42% activity after eight cycles for bioreduction of ethyl 3-oxobutyrate.; Saccharomyces cerevisiae [Zhao 2009]
- dialysis against 50 mM Tris-HCl buffer, stable after 5 h, 3% loss of activity after 1 day, 82% loss of activity after 6 days; Oryctolagus cuniculus [Hoshino 1985]
- dithiothreitol stabilizes activity at all stages of purification; Oryctolagus cuniculus [Keung 1989b]
- does not require the presence of reducing agents to mantain its stability even at high temperature, evidently due to the lack in free cysteines; Saccharolobus solfataricus [Raia 2001]
- effects of salts on the rate constants of inactivation by heat of alcohol dehydrogenase YADH at 60.0°C. At high concentrations, some salts have stabilizing effects, while others are destabilizing. The effects of salts in the high concentration range examined can be described as follows: (decreased thermal stability) NaClO4, NaI = (C2H5)4NBr, NH4Br, NaBr = KBr = CsBr = (no addition), (CH3)4NBr, KCl, KF, Na2SO4 (increased thermal stability). The decreasing effect of NaClO4 controlls the thermal stability of the enzyme absolutely and is not compensated by the addition of Na2SO4, which stabilizes the enzyme; Saccharomyces cerevisiae [Ikegaya 2005]
- enzyme covalently immobilized to magnetic Fe3O4 nanoparticles via glutaraldehyde shows enhanced thermal stability and good durability in the repeated use after recovered by magnetic separations. Within 7 cycles of usage, the remaining activity is about 100%, 89.15%, 79.42%, 69.50%, 62.80%, 56.48%, and 48.26% of the first use; Saccharomyces cerevisiae [Li 2008]
- enzyme form ADH I is more stable during purification than enzyme form ADH-II; Zymomonas mobilis [Wills 1981]
- even at 50°C the stabilization effect of lipid membranes on the tertiary and quaternary structures of the liposomal YADH allows the enzyme to form its thermostable complex with NAD+ in liposomes; Saccharomyces cerevisiae [Yoshimoto 2008]
- highly stable against 0.1 M urea and 0.05% SDS; Geobacillus stearothermophilus [Shim 2003]
- isozymes are stabilized by MgCl2 and DTT during purification; Acetobacter pasteurianus [Chinnawirotpisan 2003]
- sucrose, glucose, and betaine stabilize ADH substantially while D-ribose and sarcosine destabilize the enzyme; Saccharomyces cerevisiae [Miyawaki 2008]
- the catalytic zinc ions have an important stabilizing effect on the tertiary and quaternary structure of the immobilized enzyme; Equus caballus [Maret 1979]
- the presence of a second phase of a water-insoluble solvent like hexane or octane has only minor effects on the enzyme, which retains 80% of its activity, allowing the use of these solvents in aqueous/organic mixtures to increase the availability of low-water soluble substrates; Thermus sp. [Hoellrigl 2008]
- the recycling stability of YADH in silica-coated alginate gel beads is found to be increased significantly mainly due to the effective inhibition of enzyme leakage by compact silica film; Saccharomyces cerevisiae [Xu 2007]

Storage:
- -20°C, 1 M NaCl in 20 mM Tris-HCl (pH 8.4) in the presence of an equal volume of glycerol, 12 months, no loss of activity; Saccharolobus solfataricus [Raia 2001]
- -20°C, 10 mM potassium phosphate buffer, pH 7.0, containing 0.5 mM NAD+ without loss of activity for several months; Flavobacterium frigidimaris [Kazuoka 2007]
- -20°C, in the presence of 50% (v/v) glycerol and at highly concentrated solutions (0.75-1 mg protein/ml), 3 days, 40-50% loss of activity; Euglena gracilis [Palma-Gutierrez 2008]
- -20°C, inactive after approximately 2 weeks, storage at -80°C or lyophilization does not improve storage time; Haloferax volcanii [Timpson 2012]
- -20°C, isoenzyme 2 is stable in 50% ethylene glycol for at least 3 months, isoenzyme 1 and 3 maintain less than 50% of their original activity after 2 weeks; Zea mays [Lai 1982]
- -20°C, several months, no loss of activity; Thermus sp. [Hoellrigl 2008]
- 15°C, 50 mM sodium phosphate buffer, pH 8.0, half-life of wild-type 7 h, half-life of mutant C257L 17 h; Geobacillus stearothermophilus [Kirmair 2015]
- 4°C, 1 M NaCl in 20 mM Tris-HCl (pH 8.4) in the absence of glycerol, 4 months, 60% loss of activity; Saccharolobus solfataricus [Raia 2001]
- 4°C, 10 mM HEPES buffer, 1 mM dithioerythritol, pH 7.5, stable for 2 weeks; Homo sapiens [Wagner 1984]
- 4°C, 5 mM Na phosphate, pH 7.5, the half-life is 24 h. 0.01 mM ethanol effectively stabilizes for several weeks; Homo sapiens [Bosron 1977]
- 4°C, 5 mM Na-phosphate, pH 7.5, 50% loss of activity after 1 day. Enzyme can be stabilized for up to 2 weeks by storage in buffer containing 10 mM ethanol; Homo sapiens [Bosron 1979]
- 4°C, 50 mM sodium phosphate buffer, pH 7.0, 10 mM 2-mercaptoethanol, 10% glycerol, both wild-type and mutant C357L stable for several months; Geobacillus stearothermophilus [Kirmair 2015]
- 4°C, in 3.2 M ammonium sulfate or 50% glycerol, 1 day, rapid loss of activity; Euglena gracilis [Palma-Gutierrez 2008]
- 4°C, in presence of 1.0 mM dithiothreitol, stable for 10 days; Oryctolagus cuniculus [Hoshino 1985]
- 4°C, most stable at pH 7.5 during storage for 2 days; Zymomonas mobilis [Kinoshita 1985]
- 4°C, pH 7.5, stable for 2-3 weeks; Homo sapiens [Ditlow 1984]
- 4°C, stable for 4 months; Pyrococcus furiosus [Zhu 2006]
- very stable during storage; Rhodococcus ruber [Kosjek 2004]

Oxidation stability:
- Adh1p is oxidatively modified during ageing and, consequently, its activity becomes reduced; Saccharomyces cerevisiae [Reverter-Branchat 2007]
- among all the cysteine residues, Cys43 is the most susceptible to H2O2 oxidation, and the major oxidation products of this cysteine are Cys-SO2H and Cys-SO3H. The oxidation of Cys43 might be responsible for the inactivation of the enzyme upon H2O2 treatment; Saccharomyces cerevisiae [Men 2007]
- pronounced oxygen lability at pH 9, even at pH 7, 2 h under air, 80% loss of activity; Megalodesulfovibrio gigas [Hensgens 1993]

Organic solvents:
- Adh3 exhibits tolerance to several organic solvents; Oenococcus oeni [Elleuche 2013]
- chemotolerant enzyme; Rhodococcus ruber [Kosjek 2004]
- enzyme shows high resistance to organic solvents; Thermococcus kodakarensis [Wu 2013]
- 1,4-dioxane (30%, 530% inactivation of the initial values following 5 h incubation at 50°C); Sulfolobus acidocaldarius [Pennacchio 2010a]
- 1,4-dioxane (significant increases in enzyme activity occurs after 25 h incubation at a concentration of 30%); Sulfolobus acidocaldarius [Pennacchio 2010a]
- 1-butanol (10%, 29% residual activity); Geobacillus stearothermophilus [Guagliardi 1996]
- 1-propanol (10%, 38% residual activity); Geobacillus stearothermophilus [Guagliardi 1996]
- 2-propanol (120125% activation after incubation for 25 h in the presence of 17% 2-propanol. High concentration (30%) result in enzyme inactivation to 530% of the initial values following 5 h incubation at 50°C); Sulfolobus acidocaldarius [Pennacchio 2010a]
- 2-propanol (20%, about 110% of initial activity); Thermococcus kodakarensis [Wu 2013]
- 2-propanol (80% v/v, stable at); Rhodococcus ruber [Kosjek 2004]
- Acetone (50% v/v, stable at); Rhodococcus ruber [Kosjek 2004]
- acetonitrile (120125% activation after incubation for 25 h in the presence of 17% acetonitrile. High concentration (30%) result in enzyme inactivation to 530% of the initial values following 5 h incubation at 50°C); Sulfolobus acidocaldarius [Pennacchio 2010a]
- dimethyl sulfoxide (the enzyme shows a high tolerance of organic solvents, this property is particularly important and useful for the reduction of ketones with a low solubility in aqueous buffers); Pyrococcus furiosus [Zhu 2006]
- dimethylformamide (50% v/v, 20% remaining activity at 4°C or 25°C after 1-100 min); Thermoanaerobacter brockii [Miroliaei 2002]
- dimethylformamide (50% v/v, 75% remaining activity at 4°C after 100 min, 15% remaining activity after 100 min at 25°C); Saccharomyces cerevisiae [Miroliaei 2002]
- dioxane (17%, 160% of initial activity); Sulfolobus acidocaldarius [Pennacchio 2010a]
- dioxane (50% v/v, 50% remaining activity at 4°C after 100 min, 10% remaining activity after 100 min at 25°C); Saccharomyces cerevisiae [Miroliaei 2002]
- dioxane (50% v/v, about 95% remaining activity at 4°C or 25°C after 1-100 min); Thermoanaerobacter brockii [Miroliaei 2002]
- DMSO (20% v/v, 24 h, 87% residual activity); Yokenella sp. [Ying 2014]
- DMSO (20% v/v, 70% residual activity); Thermotoga maritima [Willies 2010]
- DMSO (DMSO is not an ideal substrate-delivering solvent for ADH-catalysed reactions); Homo sapiens [Kollock 2008]
- dodecane (active, from 25°C up to 75°C, 3 h, stabilization of the enzyme at elevated temperature); Saccharomyces cerevisiae [Miroliaei 2002]
- dodecane (active, from 25°C up to 90°C, 3 h); Thermoanaerobacter brockii [Miroliaei 2002]
- Ethanol (10%, 86% residual activity); Geobacillus stearothermophilus [Guagliardi 1996]
- Ethyl acetate (30%, 180% of initial activity); Sulfolobus acidocaldarius [Pennacchio 2010a]
- Ethyl acetate (significant increases in enzyme activity occurs after 25 h incubation at a concentration of 30%); Sulfolobus acidocaldarius [Pennacchio 2010a]
- hexane (50%, about 95% of initial activity); Thermococcus kodakarensis [Wu 2013]
- hexane (the enzyme shows a high tolerance of organic solvents, this property is particularly important and useful for the reduction of ketones with a low solubility in aqueous buffers); Pyrococcus furiosus [Zhu 2006]
- isopropanol (20% v/v, 70% residual activity); Thermotoga maritima [Willies 2010]
- isopropanol (the enzyme shows a high tolerance of organic solvents, this property is particularly important and useful for the reduction of ketones with a low solubility in aqueous buffers); Pyrococcus furiosus [Zhu 2006]
- Methanol (10%, 100% residual activity); Geobacillus stearothermophilus [Guagliardi 1996]
- methyl-tert-butylether (significant increases in enzyme activity occurs after 25 h incubation at a concentration of 30%); Sulfolobus acidocaldarius [Pennacchio 2010a]
- methyl-tert-butylether (the enzyme shows a high tolerance of organic solvents, this property is particularly important and useful for the reduction of ketones with a low solubility in aqueous buffers); Pyrococcus furiosus [Zhu 2006]
- n-heptane (30%, 180% of initial activity); Sulfolobus acidocaldarius [Pennacchio 2010a]
- n-heptane (significant increases in enzyme activity occurs after 25 h incubation at a concentration of 30%); Sulfolobus acidocaldarius [Pennacchio 2010a]
- n-hexane (significant increases in enzyme activity occurs after 25 h incubation at a concentration of 30%); Sulfolobus acidocaldarius [Pennacchio 2010a]
- octane (50%, about 90% of initial activity); Thermococcus kodakarensis [Wu 2013]
- octane (active, from 25°C up to 75°C, 3 h, stabilization of the enzyme at elevated temperature); Saccharomyces cerevisiae [Miroliaei 2002]
- octane (active, from 25°C up to 90°C, 3 h); Thermoanaerobacter brockii [Miroliaei 2002]
- propan-2-ol (10% v/v, enzyme catalyzes reduction of fluorinated ketones without addition of NADH); Rhodococcus ruber [Borzecka 2013]
- Pyridine (active, from 25°C up to 90°C, 3 h); Thermoanaerobacter brockii [Miroliaei 2002]
- Pyridine (inactivation); Saccharomyces cerevisiae [Miroliaei 2002]
- tert-butylmethyl ether (30%, 210% of initial activity); Sulfolobus acidocaldarius [Pennacchio 2010a]
- toluene (active, from 25°C up to 75°C, 3 h, stabilization of the enzyme at elevated temperature); Saccharomyces cerevisiae [Miroliaei 2002]
- toluene (active, from 25°C up to 90°C, 3 h); Thermoanaerobacter brockii [Miroliaei 2002]
- urea (0.1 M, 40% residual activity); Geobacillus stearothermophilus [Guagliardi 1996]

Crystal structure:
- 1 A resolution crystal structures of liver alcohol dehydrogenase in complex with NADH and two inhibitors: dimethyl sulfoxide and isobutyramide; Equus caballus [Meijers 2007]
- 10 mg/ml purified double mutant H51Q/K228R in complex with NAD+ and 2,3- or 2,4-difluorobenzyl alcohol, in 50 mM ammonium N-[tris(hydroxymethyl)-methyl]-2-aminoethanesulfonate, pH 7.0, 5°C, 1 mM NAD+, 10 mM 2,3-difluorobenzyl alcohol or 2,4-difluorobenzyl alcohol, equilibrated against increasing concentrations of 2-methyl-2,4-pentanediole, crystal formation at 12% 2-methyl-2,4-pentanediole, X-ray diffraction structure determination and analysis; Equus caballus [LeBrun 2004]
- apoenzyme and ternary complex of enzyme with NADH and 2-ethoxyethanol bound to each subunit, X-ray diffraction structure determination and analysis at 2.3 A resolution; Saccharolobus solfataricus [Esposito 2003a]
- crystals are grown in the Advanced Protein Crystallization Facility during the Life and Microgravity Sciences Spacelab mission on the US Space Shuttle. Large diffracting crystals are obtained by dialysis, whereas only poor-quality crystals are obtained by vapour diffusion. The quality of both the microgravity and ground-based crystals is analysed by X-ray diffraction. There is some improvement in terms of size and diffraction resolution limit for the microgravity crystals. The twinning observed in the Earthgrown crystals is also present for those grown in microgravity; Saccharolobus solfataricus [Esposito 1998]
- enzyme in complex with substrates NADH or NAD+, and 4-methylbenzyl alcohol, or with NAD+ and 4-bromobenzyl alcohol or 1H,1H-heptafluorobutanol, X-ray diffraction structure determination and analysis; Equus caballus [Plapp 2021]
- enzyme in complex with trifluoroethanol and without NAD+, X-ray diffraction structure determination and analysis at 2.35 A resolution; Geobacillus stearothermophilus [Ceccarelli 2004]
- enzyme-NADP+-cofactor complex, X-ray diffraction strcuture determination and analysis, computational structure modeling; Pelophylax perezi [Rosell 2003]
- holo-enzyme form and apo-enzyme form; Saccharolobus solfataricus [Pearl 1993]
- isozyme alphaalpha in complex with inhibitor N-cyclopentyl-N-cyclobutylformamide, isozyme beta(1)beta(1) in complex with inhibitors N-benzylformamide and N-heptylformamide, and isozyme gamma(2)gamma(2) in complex with inhibitor N-1-methylheptylformamide, X-ray diffraction structure determination and analysis at 1.45-2.5 A resolution, structure modeling; Homo sapiens [Gibbons 2004]
- isozyme YADH-1, crystal structure analysis; Saccharomyces cerevisiae [Leskovac 2002]
- microbatch method; Saccharolobus solfataricus [Esposito 2003b]
- microbatch method in 100 mM Tris-HCl (pH 7.8), 10 mM dithiotreitol with the same volume of 12% (w/v) PEG 4000, 12% (v/v) 2-propanol, 100 mM sodium citrate (pH 5.6) at 20°C; Saccharolobus solfataricus [Esposito 2002]
- multiple anomalous dispersion techniques, X-ray diffraction structure determination and analysis at 1.62 A resolution; Aeropyrum pernix [Guy 2003a]
- purified enzyme as apoenzyme, in two different binary complexes with NADH, and in a ternary complex with NAD+ and 2,2,2-trifluoroethanol, X-ray diffraction structure determination and analysis at 2.8-3.8 A resolution, modeling; Saccharomyces pastorianus [Guntupalli 2021]
- purified recombinant N-terminally His-tagged Adh3, hanging drop vapour diffusion method, mixing of 0.002 ml of 80mg/ml protein in 50 mM Tris, pH 7.0, with 0.002 ml of reservoir solution, comprising 0.1 M MES, pH 6.5, 16% w/w PEG 20000, and 0.001 ml of 50 mM CaCl2, 20°C, X-ray diffraction structure determination and analysis; Oenococcus oeni [Elleuche 2013]
- structural modeling of ethanol-tolerant mutant protein; Acetivibrio thermocellus [Brown 2011]
- structure of the alcohol dehydrogenase domain of the ADHE protein 2.5 A resolution and docking of the aldehyde dehydrogenase domain. The aldehyde dehydrogenase and alcohol dehydrogenase domains of a single ADHE may form dimers with different ADHE monomers rather than both with the same molecule; Parageobacillus thermoglucosidasius [Extance 2013]
- ternary complex of enzyme with NADH and ethylene glycol, X-ray diffraction structure determination and analysis at 2.3 A resolution, molecular replacement method; Pseudomonas aeruginosa [Levin 2004]
- the crystal structure of the binary complex SaADH2NADH, determined at 1.75 A resolution, reveals details of the active site providing hints on the structural basis of the enzyme enantioselectivity; Sulfolobus acidocaldarius [Pennacchio 2013a]
- the zinc-containing enzyme has been crystallized by the sitting-drop vapour-diffusion method using PEG 600 as precipitant. Single orthorhombic crystals with maximum dimensions of 0.4 * 0.4 * 1 mm grow from 0.1 M PIPES pH 6.75 containing 13% PEG 600 and 0.5 mM NADH in approximately four weeks. The crystals diffract to better than 1.5 A using synchrotron radiation and belong to the orthorhombic space group P2(1)2(1)2, with unit-cell parameters a = 100.7, b = 103.2, c = 67.5 A; Aeropyrum pernix [Guy 2003b]
- three-dimensional model of the enzyme structure suggest that Ca2+ can be displaced by replacing Met-168 by an Arg residue; Saccharomyces cerevisiae [De Bolle 1997]
- trigonal crystal form alcohol dehydrogenase I: evidence for the existence of Zn ions in the crystal, from 20% PEG 4000, 20% 2-propanol, 0.1 M sodium citrate, pH 5.6, and 1 mM NAD+, X-ray diffraction structure determination and analysis at 3.0 A resolution; Saccharomyces cerevisiae [Kim 2002]
- twinned crystals are grown with the sitting drop vapour diffusion method using 2-methyl-2,4-pentanediol (50% v/v), Tris/HCl buffer (150 mM, pH 8.4), and NADH (1 mM), prismatic crystals are grown at 4°C and 20°C by microbatch and free interface diffusion methods with Tris/HCl buffer (130 mM, pH 8.0), NADH (2 mM), polyethyleneglycol 4000 (16% w/v), propan-2-ol or propan-1-ol (16% v/v) in trisodium citrate (100 mM, pH 4.8-5.6); Saccharolobus solfataricus [Sica 1994]

References:
[Woronick 1975] Woronick, C.L. Alcohol dehydrogenase from human liver (1975), Methods Enzymol., 41B, 369-374.
[Ditlow 1984] Ditlow, C.C.; Holmquist, B.; Morelock, M.M.; Vallee, B.L. Physical and enzymatic properties of a class II alcohol dehydrogenase isozyme of human liver: pi-ADH (1984), Biochemistry, 23, 6363-6368.
[Wagner 1984] Wagner, F.W.; Pares, X.; Holmquist, B.; Vallee, B.L. Physical and enzymatic properties of a class III isozyme of human liver alcohol dehydrogenase: chi-ADH (1984), Biochemistry, 23, 2193-2199.
[Bosron 1977] Bosron, W.F.; Li, T.K. Isolation and characterization of an anodic form of human liver alcohol dehydrogenase (1977), Biochem. Biophys. Res. Commun., 74, 85-91.
[Bosron 1979] Bosron, W.F.; Li, T.K.; Dafeldecker, W.P.; Vallee, B.L. Human liver pig-alcohol dehydrogenase: kinetic and molecular properties (1979), Biochemistry, 18, 1101-1105.
[Maret 1979] Maret, W.; Andersson, I.; Dietrich, H.; Schneider-Bernloehr, H.; Einarsson, R.; Zeppezauer, M. Site-specific substituted cobalt(II) horse liver alcohol dehydrogenases. Preparation and characterization in solution, crystalline and immobilized state (1979), Eur. J. Biochem., 98, 501-512.
[Hoshino 1985] Hoshino, T.; Ishigura, I.; Ohta, Y. Rabbit liver alcohol dehydrogenase: purification and properties (1985), J. Biochem., 97, 1163-1172.
[Keung 1989b] Keung, W.M.; Yip, P.K. Rabbit liver alcohol dehydrogenase: isolation and characterization of class I isozymes (1989), Biochem. Biophys. Res. Commun., 158, 445-453.
[Pearl 1993] Pearl, L.H.; Demasi, D.; Hemmings, A.M.; Sica, F.; Mazzarella, L.; Raia, C.A.; D'Auria, S.; Rossi, M. Crystallization and preliminary X-ray analysis of an NAD(+)-dependent alcohol dehydrogenase fromthe extreme thermophilic archaebacterium Sulfolobus solfataricus (1993), J. Mol. Biol., 229, 782-784.
[Wills 1981] Wills, C.; Kratofil, P.; Londo, D.; Martin, T. Characterization of the two alcohol dehydrogenases of Zymomonas mobilis (1981), Arch. Biochem. Biophys., 210, 775-785.
[Kinoshita 1985] Kinoshita, S.; Kakizono, T.; Kadota, K.; Das, K.; Taguchi, H. Purification of two alcohol dehydrogenases from Zymomonas mobilis and their properties (1985), Appl. Microbiol. Biotechnol., 22, 249-254.
[Lai 1982] Lai, Y.K.; Chandlee, J.M.; Scandalios, J.G. Purification and characterization of three non-allelic alcohol dehydrogenase isoenzymes in maize (1982), Biochim. Biophys. Acta, 706, 9-18.
[Hensgens 1993] Hensgens, C.M.H.; Vonck, J.; van Beeumen, J.; Bruggen, E.F.J.; Hansen, T.A. Purification and characterization of an oxygen-labile, NAD-dependent alcohol dehydrogenase from Desulfovibrio gigas (1993), J. Bacteriol., 175, 2859-2863.
[Kim 2002] Kim, K.J.; Howard, A.J. Crystallization and preliminary X-ray diffraction analysis of the trigonal crystal form of Saccharomyces cerevisiae alcohol dehydrogenase I: evidence for the existence of Zn ions in the crystal (2002), Acta Crystallogr. Sect. D, 58, 1332-1334.
[Esposito 2003a] Esposito, L.; Bruno, I.; Sica, F.; Raia, C.A.; Giordano, A.; Rossi, M.; Mazzarella, L.; Zagari, A. Crystal structure of a ternary complex of the alcohol dehydrogenase from Sulfolobus solfataricus (2003), Biochemistry, 42, 14397-14407.
[Gibbons 2004] Gibbons, B.J.; Hurley, T.D. Structure of three class I human alcohol dehydrogenases complexed with isoenzyme specific formamide inhibitors (2004), Biochemistry, 43, 12555-12562.
[LeBrun 2004] LeBrun, L.A.; Park, D.H.; Ramaswamy, S.; Plapp, B.V. Participation of histidine-51 in catalysis by horse liver alcohol dehydrogenase (2004), Biochemistry, 43, 3014-3026.
[Ceccarelli 2004] Ceccarelli, C.; Liang, Z.X.; Strickler, M.; Prehna, G.; Goldstein, B.M.; Klinman, J.P.; Bahnson, B.J. Crystal structure and amide H/D exchange of binary complexes of alcohol dehydrogenase from Bacillus stearothermophilus: insight into thermostability and cofactor binding (2004), Biochemistry, 43, 5266-5277.
[Chinnawirotpisan 2003] Chinnawirotpisan, P.; Matsushita, K.; Toyama, H.; Adachi, O.; Limtong, S.; Theeragool, G. Purification and characterization of two NAD-dependent alcohol dehydrogenases (ADHs) induced in the quinoprotein ADH-deficient mutant of Acetobacter pasteurianus SKU1108 (2003), Biosci. Biotechnol. Biochem., 67, 958-965.
[Kosjek 2004] Kosjek, B.; Stampfer, W.; Pogorevc, M.; Goessler, W.; Faber, K.; Kroutil, W. Purification and characterization of a chemotolerant alcohol dehydrogenase applicable to coupled redox reactions (2004), Biotechnol. Bioeng., 86, 55-62.
[Leskovac 2002] Leskovac, V.; Trivic, S.; Pericin, D. The three zinc-containing alcohol dehydrogenases from bakers' yeast, Saccharomyces cerevisiae (2002), FEMS Yeast Res., 2, 481-494.
[Miroliaei 2002] Miroliaei, M.; Nemat-Gorgani, M. Effect of organic solvents on stability and activity of two related alcohol dehydrogenases: a comparative study (2002), Int. J. Biochem. Cell Biol., 34, 169-175.
[Rosell 2003] Rosell, A.; Valencia, E.; Ochoa, W.F.; Fita, I.; Pares, X.; Farres, J. Complete reversal of coenzyme specificity by concerted mutation of three consecutive residues in alcohol dehydrogenase (2003), J. Biol. Chem., 278, 40573-40580.
[Shim 2003] Shim, E.J.; Jeon, S.H.; Kong, K.H. Overexpression, purification, and biochemical characterization of the thermostable NAD-dependent alcohol dehydrogenase from Bacillus stearothermophilus (2003), J. Microbiol. Biotechnol., 13, 738-744.
[Guy 2003a] Guy, J.E.; Isupov, M.N.; Littlechild, J.A. The structure of an alcohol dehydrogenase from the hyperthermophilic archaeon Aeropyrum pernix (2003), J. Mol. Biol., 331, 1041-1051.
[Levin 2004] Levin, I.; Meiri, G.; Peretz, M.; Burstein, Y.; Frolow, F. The ternary complex of Pseudomonas aeruginosa alcohol dehydrogenase with NADH and ethylene glycol (2004), Protein Sci., 13, 1547-1556.
[Kazuoka 2007] Kazuoka, T.; Oikawa, T.; Muraoka, I.; Kuroda, S.; Soda, K. A cold-active and thermostable alcohol dehydrogenase of a psychrotorelant from Antarctic seawater, Flavobacterium frigidimaris KUC-1 (2007), Extremophiles, 11, 257-267.
[Ikegaya 2005] Ikegaya, K. Kinetic analysis about the effects of neutral salts on the thermal stability of yeast alcohol dehydrogenase (2005), J. Biochem., 137, 349-354.
[Sica 1994] Sica, F.; Demasi, D.; Mazzarella, D.L.; Zagari, A.; Capasso, S.; Pearl, L.H.; D'Auria, S.; Raia, C.A.; Rossi, M. Elimination of twinning in crystals of Sulfolobus sofataricus alcohol dehydrogenase holo-enzyme by growth in agarose gels (1994), Acta Crystallogr. Sect. D, 50, 508-511.
[Esposito 2003b] Esposito, L.; Bruno, I.; Sica, F.; Raia, C.A.; Giordano, A.; Rossi, M.; Mazzarella, L.; Zagari, A. Structural study of a single-point mutant of Sulfolobus solfataricus alcohol dehydrogenase with enhanced activity. (2003), FEBS Lett., 539, 14-18.
[Cannio 1996] Cannio, R.; Fiorentino, G.; Carpinelli, P.; Rossi, M.; Bartolucci, S. Cloning and overexpression in Escherichia coli of the genes encoding NAD-dependent alcohol dehydrogenase from two Sulfolobus species (1996), J. Bacteriol., 178, 301-305.
[Esposito 2002] Esposito, L.; Sica, F.; Raia, C.A.; Giordano, A.; Rossi, M.; Mazzarella, L.; Zagari, A. Crystal structure of the alcohol dehydrogenase from the hyperthermophilic archaeon Sulfolobus solfataricus at 1.85 A resolution (2002), J. Mol. Biol., 318, 463-477.
[Chong 2007] Chong, P.K.; Burja, A.M.; Radianingtyas, H.; Fazeli, A.; Wright, P.C. Proteome and transcriptional analysis of ethanol-grown Sulfolobus solfataricus P2 reveals ADH2, a potential alcohol dehydrogenase (2007), J. Proteome Res., 6, 3985-3994.
[Raia 2001] Raia, C.A.; Giordano, A.; Rossi, M. Alcohol dehydrogenase from Sulfolobus solfataricus (2001), Methods Enzymol., 331, 176-195.
[Pennacchio 2008] Pennacchio, A.; Pucci, B.; Secundo, F.; La Cara, F.; Rossi, M.; Raia, C.A. Purification and characterization of a novel recombinant highly enantioselective short-chain NAD(H)-dependent alcohol dehydrogenase from Thermus thermophilus (2008), Appl. Environ. Microbiol., 74, 3949-3958.
[Hess 2008] Hess, M.; Antranikian, G. Archaeal alcohol dehydrogenase active at increased temperatures and in the presence of organic solvents (2008), Appl. Microbiol. Biotechnol., 77, 1003-1013.
[Meijers 2007] Meijers, R.; Adolph, H.W.; Dauter, Z.; Wilson, K.S.; Lamzin, V.S.; Cedergren-Zeppezauer, E.S. Structural evidence for a ligand coordination switch in liver alcohol dehydrogenase (2007), Biochemistry, 46, 5446-5454.
[Yoshimoto 2008] Yoshimoto, M.; Sato, M.; Yoshimoto, N.; Nakao, K. Liposomal encapsulation of yeast alcohol dehydrogenase with cofactor for stabilization of the enzyme structure and activity (2008), Biotechnol. Prog., 24, 576-582.
[Cao 2008] Cao, Y.; Liao, L.; Xu, X.W.; Oren, A.; Wang, C.; Zhu, X.F.; Wu, M. Characterization of alcohol dehydrogenase from the haloalkaliphilic archaeon Natronomonas pharaonis (2008), Extremophiles, 12, 471-476.
[Li 2008] Li, G.Y.; Huang, K.L.; Jiang, Y.R.; Yang, D.L.; Ding, P. Preparation and characterization of Saccharomyces cerevisiae alcohol dehydrogenase immobilized on magnetic nanoparticles (2008), Int. J. Biol. Macromol., 42, 405-412.
[Xu 2007] Xu, S.; Lu, Y.; Li, J.; Zhang, Y.; Jiang, Z. Preparation of novel silica-coated alginate gel beads for efficient encapsulation of yeast alcohol dehydrogenase (2007), J. Biomater. Sci. Polym. Ed., 18, 71-80.
[Men 2007] Men, L.; Wang, Y. The oxidation of yeast alcohol dehydrogenase-1 by hydrogen peroxide in vitro (2007), J. Proteome Res., 6, 216-225.
[Reverter-Branchat 2007] Reverter-Branchat, G.; Cabiscol, E.; Tamarit, J.; Sorolla, M.A.; Angeles de la Torre, M.; Ros, J. Chronological and replicative life-span extension in Saccharomyces cerevisiae by increased dosage of alcohol dehydrogenase 1 (2007), Microbiology, 153, 3667-3676.
[Zhao 2009] Zhao, Q.; Hou, Y.; Gong, G.H.; Yu, M.A.; Jiang, L.; Liao, F. Characterization of alcohol dehydrogenase from permeabilized brewers yeast cells immobilized on the derived attapulgite nanofibers (2009), Appl. Biochem. Biotechnol., 160, 2287-2299.
[Hoellrigl 2008] Hoellrigl, V.; Hollmann, F.; Kleeb, A.C.; Buehler, K.; Schmid, A. TADH, the thermostable alcohol dehydrogenase from Thermus sp. ATN1: a versatile new biocatalyst for organic synthesis (2008), Appl. Microbiol. Biotechnol., 81, 263-273.
[Miyawaki 2008] Miyawaki, O.; Ma, G.; Horie, T.; Hibi, A.; Ishikawa, T.; Kimura, S. Thermodynamic, kinetic, and operational stabilities of yeast alcohol dehydrogenase in sugar and compatible osmolyte solutions (2008), Enzyme Microb. Technol., 43, 495-499.
[Palma-Gutierrez 2008] Palma-Gutierrez, H.; Rodriguez-Zavala, J.; Jasso-Chavez, R.; Moreno-Sanchez, R.; Saavedra, E. Gene cloning and biochemical characterization of an alcohol dehydrogenase from Euglena gracilis (2008), J. Eukaryot. Microbiol., 55, 554-561.
[Kollock 2008] Kollock, R.; Frank, H.; Seidel, A.; Meinl, W.; Glatt, H. Oxidation of alcohols and reduction of aldehydes derived from methyl- and dimethylpyrenes by cDNA-expressed human alcohol dehydrogenases (2008), Toxicology, 245, 65-75.
[Esposito 1998] Esposito, L.; Sica, F.; Sorrentino, G.; Berisio, R.; Carotenuto, L.; Giordano, A.; Raia, C.A.; Rossi, M.; Lamzin, V.S.; Wilson, K.S.; Zagari, A. Protein crystal growth in the advanced protein crystallization facility on the LMS mission: a comparison of Sulfolobus solfataricus alcohol dehydrogenase crystals grown on the ground and in microgravity (1998), Acta Crystallogr. Sect. D, 54, 386-390.
[Pennacchio 2013a] Pennacchio, A.; Sannino, V.; Sorrentino, G.; Rossi, M.; Raia, C.A.; Esposito, L. Biochemical and structural characterization of recombinant short-chain NAD(H)-dependent dehydrogenase/reductase from Sulfolobus acidocaldarius highly enantioselective on diaryl diketone benzil (2013), Appl. Microbiol. Biotechnol., 97, 3949-3964.
[Pennacchio 2010a] Pennacchio, A.; Giordano, A.; Pucci, B.; Rossi, M.; Raia, C.A. Biochemical characterization of a recombinant short-chain NAD(H)-dependent dehydrogenase/reductase from Sulfolobus acidocaldarius (2010), Extremophiles, 14, 193-204.
[Elleuche 2013] Elleuche, S.; Fodor, K.; Klippel, B.; von der Heyde, A.; Wilmanns, M.; Antranikian, G. Structural and biochemical characterisation of a NAD+-dependent alcohol dehydrogenase from Oenococcus oeni as a new model molecule for industrial biotechnology applications (2013), Appl. Microbiol. Biotechnol., 97, 8963-8975.
[Guy 2003b] Guy, J.E.; Isupov, M.N.; Littlechild, J.A. Crystallization and preliminary X-ray diffraction studies of a novel alcohol dehydrogenase from the hyperthermophilic archaeon Aeropyrum pernix (2003), Acta Crystallogr. Sect. D, 59, 174-176.
[Timpson 2012] Timpson, L.M.; Liliensiek, A.K.; Alsafadi, D.; Cassidy, J.; Sharkeym M.A.; Liddell, S.; Allers, T.; Paradisi, F. A comparison of two novel alcohol dehydrogenase enzymes (ADH1 and ADH2) from the extreme halophile Haloferax volcanii (2012), Appl. Microbiol. Biotechnol., 97, 195-203.
[Hirakawa 2004] Hirakawa, H.; Kamiya, N.; Kawarabayashi, Y.; Nagamune, T. Properties of an alcohol dehydrogenase from the hyperthermophilic archaeon Aeropyrum pernix K1 (2004), J. Biosci. Bioeng., 97, 202-206.
[Extance 2013] Extance, J.; Crennell, S.J.; Eley, K.; Cripps, R.; Hough, D.W.; Danson, M.J. Structure of a bifunctional alcohol dehydrogenase involved in bioethanol generation in Geobacillus thermoglucosidasius (2013), Acta Crystallogr. Sect. D, 69, 2104-2115.
[Wu 2013] Wu, X.; Zhang, C.; Orita, I.; Imanaka, T.; Fukui, T.; Xing, X.H. Thermostable alcohol dehydrogenase from Thermococcus kodakarensis KOD1 for enantioselective bioconversion of aromatic secondary alcohols (2013), Appl. Environ. Microbiol., 79, 2209-2217.
[Ying 2014] Ying, X.; Wang, Y.; Xiong, B.; Wu, T.; Xie, L.; Yu, M.; Wang, Z. Characterization of an allylic/benzyl alcohol dehydrogenase from Yokenella sp. strain WZY002, an organism potentially useful for the synthesis of alpha,beta-unsaturated alcohols from allylic aldehydes and ketones (2014), Appl. Environ. Microbiol., 80, 2399-2409.
[Kirmair 2015] Kirmair, L.; Seiler, D.L.; Skerra, A. Stability engineering of the Geobacillus stearothermophilus alcohol dehydrogenase and application for the synthesis of a polyamide 12 precursor (2015), Appl. Microbiol. Biotechnol., 99, 10501-10513.
[De Bolle 1997] De Bolle, X.; Vinals, C.; Fastrez, J.; Feytmans, E. Bivalent cations stabilize yeast alcohol dehydrogenase I (1997), Biochem. J., 323, 409-413.
[Willies 2010] Willies, S.; Isupov, M.; Littlechild, J. Thermophilic enzymes and their applications in biocatalysis: a robust aldo-keto reductase (2010), Environ. Technol., 31, 1159-1167.
[Guagliardi 1996] Guagliardi, A.; Martino, M.; Iaccarino, I.; De Rosa, M.; Rossi, M.; Bartolucci, S. Purification and characterization of the alcohol dehydrogenase from a novel strain of Bacillus stearothermophilus growing at 70°C (1996), Int. J. Biochem. Cell Biol., 28, 239-246.
[Brown 2011] Brown, S.; Guss, A.; Karpinets, T.; Parks, J.; Smolin, N.; Yang, S.; Land, M.; Klingeman, D.; Bhandiwad, A.; Rodriguez Jr., M.; Raman, B.; Shao, X.; Mielenz, J.; Smith, J.; Keller, M.; Lynd, L. Mutant alcohol dehydrogenase leads to improved ethanol tolerance in Clostridium thermocellum (2011), Proc. Natl. Acad. Sci. USA, 108, 13752-13757.
[Borzecka 2013] Borzecka, W.; Lavandera, I.; Gotor, V. Synthesis of enantiopure fluorohydrins using alcohol dehydrogenases at high substrate concentrations (2013), J. Org. Chem., 78, 7312-7317.
[Ashraf 2017a] Ashraf, R.; Rashid, N.; Kanai, T.; Imanaka, T.; Akhtar, M. Pcal_1311, an alcohol dehydrogenase homologue from Pyrobaculum calidifontis, displays NADH-dependent high aldehyde reductase activity (2017), Extremophiles, 21, 1101-1110.
[Zhu 2006] Zhu, D.; Malik, H.; Hua, L. Asymmetric ketone reduction by a hyperthermophilic alcohol dehydrogenase. The substrate specificity, enantioselectivity and tolerance of organic solvents (2006), Tetrahedron Asymmetry, 17, 3010-3014 .
[Plapp 2021] Plapp, B.; Subramanian, R. Alternative binding modes in abortive NADH-alcohol complexes of horse liver alcohol dehydrogenase (2021), Arch. Biochem. Biophys., 701, 108825 .
[Guntupalli 2021] Guntupalli, S.R.; Li, Z.; Chang, L.; Plapp, B.V.; Subramanian, R. Cryo-electron microscopy structures of yeast alcohol dehydrogenase (2021), Biochemistry, 60, 663-677 .